propanoyl-CoA:succinate CoA transferase
EC 2.8.3.27
Class: Transferases > Transferring sulfur-containing groups > CoA-transferases
Systematic name: propanoyl-CoA:succinate CoA transferase
Also called: succinyl-CoA:propionate CoA-transferase; propionyl-CoA:succinyl-CoA transferase; ASCT; scpC (gene name)

[Reaction]
propanoyl-CoA + succinate = propanoate + succinyl-CoA

[Reactions in KEGG]
Propanoyl-CoA + Succinate <=> Succinyl-CoA + Propanoate (R11773)

[Substrates]
propanoyl-CoA; succinate

[Products]
propanoate; succinyl-CoA

[Pathways]
Propanoate metabolism (map00640)
Metabolic pathways (map01100)

[Comment]
The enzyme is most specific in Escherichia coli, where the preferred substrates are propanoyl-CoA and succinate. In other organisms, the enzyme uses acetyl-CoA at the same rate as propanoyl-CoA (cf. EC 2.8.3.18, succinyl-CoA:acetate CoA-transferase).

[Orthologs]
propionyl-CoA:succinyl-CoA transferase (scpC, K22214): E. coli scpC

[History]
EC 2.8.3.27 created 2022

[References]
ALLEN SH et al. PURIFICATION AND PROPERTIES OF ENZYMES INVOLVED IN THE PROPIONIC ACID FERMENTATION. J Bacteriol 87:171-87 (1964) PMID:14102852
Schulz TKF and Kluytmans JH. Pathway of propionate synthesis in the sea mussel Mytilus edulis L. Comp Biochem Physiol B Comp Biochem 75:365-372 (1983)
Haller T et al. Discovering new enzymes and metabolic pathways: conversion of succinate to propionate by Escherichia coli. Biochemistry 39:4622-9 (2000) PMID:10769117
van Grinsven KW et al. Acetate:succinate CoA-transferase in the anaerobic mitochondria of Fasciola hepatica. Mol Biochem Parasitol 164:74-9 (2009) PMID:19103231
Zhang B et al. A New Pathway for Forming Acetate and Synthesizing ATP during Fermentation in Bacteria. Appl Environ Microbiol 87:e0295920 (2021) PMID:33931420
